TRPM8 (transient receptor potential cation channel subfamily M member 8)
Homo sapiens, PhosphoSitePlus regulatory sites

Protein type: Channel, cation; Membrane protein, integral; Membrane protein, multi-pass
UniProt: Q7Z2W7

Modified sites with a known effect (5):
- S9 phosphorylation: SFRAARLsMRNRRND | function: activity, induced | PMID 20110357
- T17 phosphorylation: MRNRRNDtLDSTRTL | function: activity, induced | PMID 20110357
- K423 ubiquitylation: FSTSEQDkDNWNGQL | function: ubiquitination; intracellular localization | note: reduces TRPM8 on cell surface, and reduces channel currents | PMID 33037615
- S1040 phosphorylation: CKEKNMEsSVCCFKN | function: receptor desensitization, inhibited | PMID 32290846
- S1041 phosphorylation: KEKNMESsVCCFKNE | function: receptor desensitization, inhibited | PMID 32290846
